reductive acetyl coenzyme A pathway II (autotrophic methanogens) (MetaCyc pathway; reactions matched in BKMS-react)

1. CO2 + methanofuran + reduced ferredoxin = formylmethanofuran + H2O + oxidized ferredoxin
   enzyme: formylmethanofuran dehydrogenase (EC 1.2.7.12)
   note: natural substrates, generic, protein
   ids: KEGG R03015; MetaCyc FORMYLMETHANOFURAN-DEHYDROGENASE-RXN; BRENDA BR1152,BS413330,BS438336
2. 5,10-methenyl-5,6,7,8-tetrahydromethanopterin + H2O = 5-formyl-5,6,7,8-tetrahydromethanopterin
   enzyme: methenyltetrahydromethanopterin cyclohydrolase (EC 3.5.4.27)
   note: natural substrates
   ids: KEGG R03464; MetaCyc 3.5.4.27-RXN; BRENDA BR26119
3. 5-methyltetrahydromethanopterin + oxidized coenzyme F420 = 5,10-methylenetetrahydromethanopterin + reduced coenzyme F420
   enzyme: 5,10-methylenetetrahydromethanopterin reductase (EC 1.5.98.2)
   note: natural substrates
   ids: KEGG R04464; MetaCyc METHELENE-THMPT-OXI-RXN; SABIO-RK 4147; BRENDA BR29453
4. H2 + 5,10-methenyltetrahydromethanopterin = H+ + 5,10-methylenetetrahydromethanopterin
   enzyme: 5,10-methenyltetrahydromethanopterin hydrogenase (EC 1.12.98.2); hydrogenase (acceptor) (EC 1.12.99.6) [Escherichia coli K-12 hyaB, hybC, hyaA, hybO]
   note: natural substrates
   ids: KEGG R04455; MetaCyc H2-METHYLENE-THMPT-DEHYDRO-RXN; BRENDA BR37005
5. formylmethanofuran + 5,6,7,8-tetrahydromethanopterin = methanofuran + 5-formyl-5,6,7,8-tetrahydromethanopterin
   enzyme: formylmethanofuran-tetrahydromethanopterin N-formyltransferase (EC 2.3.1.101)
   note: natural substrates
   ids: KEGG R03390; MetaCyc 2.3.1.101-RXN; BRENDA BR43965
6. tetrahydromethanopterin + acetyl-CoA + H2O + oxidized ferredoxin [iron-sulfur] cluster = N5-methyltetrahydromethanopterin + CO2 + coenzyme A + reduced ferredoxin [iron-sulfur] cluster + H+
   enzyme:  (EC 2.3.3.M4)
   note: natural substrates, generic, protein
   ids: MetaCyc RXN-22566
Gene names in square brackets are Swiss-Prot proteins with that EC number.